Complex: SNARE complex (Stx1a, Snap25, Vamp2)
Species: Rattus norvegicus
Database: CORUM
Description: SNARE (N-ethylmaleimide-sensitive factor attachment protein receptor) complexes are responsible for membrane fusion in the secretory pathway.
Functions: vesicle fusion; synaptic vesicle transport; synaptic vesicle exocytosis
Purification: x-ray crystallography
Reference: PMID 11533035

Subunits (3):
- Snap25 (synaptosome associated protein 25): Synaptosomal-associated protein 25
- Vamp2 (vesicle-associated membrane protein 2): Vesicle-associated membrane protein 2
- Stx1a (syntaxin 1A): Syntaxin-1A
